Pathway figure: Proposed model of F
Paper: Fusobacterium nucleatum Aggravates the Progression of Colitis by Regulating M1 Macrophage Polarization via AKT2 Pathway. Le Liu, et al. Front Immunol. 2019;10:1324. PMC6582778, F7
Text mining of the figure suggests these Homo sapiens genes: IFNG, AKT2, ARG1, IL10

Caption: Proposed model of F. nucleatum-induced M1 macrophage polarization and proinflammatory cytokine production via the AKT2 pathway in the context of UC. In the inflammatory state of UC, increased F. nucleatum induces mononuclear macrophage infiltration by activating AKT2 signaling and differentiation into iNOS-positive M1 cells, secreting a large amount of inflammatory factor TNF-α and IFN-γ, etc., which in turn damages the intestinal mucosal epithelial barrier and increases intestinal permeability and bacterial translocation, leading to increased inflammation and progression of the disease.
